MNXR175549: long-chain-aldehyde:NAD+ oxidoreductase

Reaction: NADH (MNXM10) + Long-Chain-Carboxylates (MNXM528006) = a long-chain fatty aldehyde (MNXM726973) + NAD(+) (MNXM8) + H2O (WATER)
Not balanced or not checked.
EC numbers: 1.2.1.48 (long-chain-aldehyde dehydrogenase)

The same reaction in each source database:
- ModelSEED rxn20053 (long-chain-aldehyde:NAD+ oxidoreductase; LONG-CHAIN-ALDEHYDE-DEHYDROGENASE-RXN.c; fatty aldehyde:NAD+ oxidoreductase; long-chain aliphatic aldehyde dehydrogenase; long-chain fatty aldehyde dehydrogenase; long-chain-aldehyde dehydrogenase): H2O + NAD + Long-Chain-Aldehydes = NADH + 2 H+ + Long-Chain-Carboxylates
